A biochemical reaction

Equation:
Acetyl-CoA + dTDP-4-amino-4,6-dideoxy-D-galactose <=> CoA + dTDP-4-acetamido-4,6-dideoxy-alpha-D-galactose

Compounds:
CoA (C00010, C21H36N7O16P3S)
Acetyl-CoA (C00024, C23H38N7O17P3S)
dTDP-4-amino-4,6-dideoxy-D-galactose (C04346, C16H27N3O14P2)
dTDP-4-acetamido-4,6-dideoxy-alpha-D-galactose (C20415, C18H29N3O15P2)

Substrate-product pairs:
CoA / Acetyl-CoA (RC00004)
dTDP-4-amino-4,6-dideoxy-D-galactose / dTDP-4-acetamido-4,6-dideoxy-alpha-D-galactose (RC00166)

Pathways:
Biosynthesis of various nucleotide sugars (map00541)
Metabolic pathways (map01100)
Biosynthesis of nucleotide sugars (map01250)

Modules:
dTDP-D-Fuc4NAc biosynthesis, Glc-1P => dTDP-D-Fuc4NAc (M01025)

Name of this reaction: acetyl-CoA:dTDP-4-amino-4,6-dideoxy-alpha-D-galactose N-acetyltransferase
KEGG reaction R10142

Enzymes:
dTDP-4-amino-4,6-dideoxy-D-galactose acyltransferase (EC 2.3.1.210)

Orthologs:
dTDP-4-amino-4,6-dideoxy-D-galactose acyltransferase (rffC, wecD, K16704): E. coli rffC

Cross-references:
RHEA: 34446
